Left side:
- a 5,6-dihydrouridine in RNA: GENERIC:17788; reactive part 5,6-dihydrouridine 5'-phosphate residue (CHEBI:74443)
- NAD(+) [NAD(1−)]: CHEBI:57540; formula C21H26N7O14P2, charge -1; SMILES NC(=O)c1ccc[n+]([C@@H]2O[C@H](COP(=O)([O-])OP(=O)([O-])OC[C@H]3O[C@@H](n4cnc5c(N)ncnc54)[C@H](O)[C@@H]3O)[C@@H](O)[C@H]2O)c1
Right side:
- a uridine in RNA: GENERIC:12068; reactive part UMP residue (CHEBI:65315)
- NADH [NADH(2−)]: CHEBI:57945; formula C21H27N7O14P2, charge -2; SMILES NC(=O)C1=CN([C@@H]2O[C@H](COP(=O)([O-])OP(=O)([O-])OC[C@H]3O[C@@H](n4cnc5c(N)ncnc54)[C@H](O)[C@@H]3O)[C@@H](O)[C@H]2O)C=CC1
- H(+) [hydron]: CHEBI:15378; formula H, charge 1; SMILES [H+]
Reaction SMILES (left to right): *O[C@H]1[C@@H](O)[C@H](N2CCC(=O)NC2=O)O[C@@H]1COP(*)(=O)[O-].NC(=O)C1=CC=C[N+]([C@@H]2O[C@H](COP(=O)([O-])OP(=O)([O-])OC[C@H]3O[C@@H](N4C=NC5=C4N=CN=C5N)[C@H](O)[C@@H]3O)[C@@H](O)[C@H]2O)=C1>>*O[C@H]1[C@@H](O)[C@H](N2C=CC(=O)NC2=O)O[C@@H]1COP(*)(=O)[O-].NC(=O)C1=CN([C@@H]2O[C@H](COP(=O)([O-])OP(=O)([O-])OC[C@H]3O[C@@H](N4C=NC5=C4N=CN=C5N)[C@H](O)[C@@H]3O)[C@@H](O)[C@H]2O)C=CC1.[H+]
Status: approved, chemically balanced.

These participants make up RHEA:69843: a 5,6-dihydrouridine in RNA + NAD(+) = a uridine in RNA + NADH + H(+)
Gene Ontology function: GO:0106413 RNA dihydrouridine synthase activity
Comment: Parent reaction
General form of 2 reaction(s):
- a 5,6-dihydrouridine in tRNA + NAD(+) = a uridine in tRNA + NADH + H(+) (RHEA:54452)
- a 5,6-dihydrouridine in mRNA + NAD(+) = a uridine in mRNA + NADH + H(+) (RHEA:69851)
